Reaction: 2-oxoglutarate + O2 + (2S)-dihydrotricetin = CO2 + succinate + (2R,3R)-dihydromyricetin
Mass and charge balanced.
Compounds:
- 2-oxoglutarate (MNXM1368744; chebi:16810), C5H4O5, charge -2, SMILES O=C([O-])CCC(=O)C(=O)[O-]
- O2 (MNXM735438; chebi:15379), O2, charge 0, SMILES O=O
- (2S)-dihydrotricetin (MNXM739729; chebi:48026), C15H12O7, charge 0, SMILES O=C1C[C@@H](C2=CC(O)=C(O)C(O)=C2)OC2=C1C(O)=CC(O)=C2
- CO2 (MNXM13; chebi:16526), CO2, charge 0, SMILES O=C=O
- succinate (MNXM25; chebi:30031), C4H4O4, charge -2, SMILES O=C([O-])CCC(=O)[O-]
- (2R,3R)-dihydromyricetin (MNXM733711; chebi:28429), C15H12O8, charge 0, SMILES O=C1C2=C(O)C=C(O)C=C2O[C@H](C2=CC(O)=C(O)C(O)=C2)[C@H]1O

The same reaction in each source database:
- KEGG: Pentahydroxyflavanone + 2-Oxoglutarate + Oxygen <=> Dihydromyricetin + Succinate + CO2
- MetaCyc: (2S)-dihydrotricetin + 2-oxoglutarate + dioxygen => (+)-dihydromyricetin + succinate + CO2
- ModelSEED: O2 + 2-Oxoglutarate + Dihydrotricetin = CO2 + Succinate + Ampelopsin

Names: flavanone,2-oxoglutarate:oxygen oxidoreductase (3-hydroxylating); R05039; flavanone 3-dioxygenase
EC numbers: 1.14.11.9 (flavanone 3-dioxygenase)
Source identifiers: KEGG R05039, MetaCyc RXN-7922, ModelSEED rxn03414
MetaNetX MNXR143547
